EC 3.2.1.7: inulinase

Reaction catalysed:
- Endohydrolysis of (2->1)-beta-D-fructosidic linkages in inulin
Other names: inulase
Class: Hydrolases (EC 3.-.-.-) > Glycosylases (EC 3.2.-.-) > Glycosidases, i.e. enzymes hydrolyzing O- and S-glycosyl compounds (EC 3.2.1.-)

Swiss-Prot proteins (5 in 4 organisms):
- Aspergillus ficuum: inu2 (O94220)
- Aspergillus niger: inuA (O74641), inuB (O74642)
- Aspergillus niger (strain ATCC MYA-4892 / CBS 513.88 / FGSC A1513): inuA (A5ABL2)
- Kluyveromyces marxianus (Yeast) (Candida kefyr): INU1 (P28999)
